Curated chemical-gene interactions, Comparative Toxicogenomics Database
Organism: Homo sapiens

The compound results in decreased expression of mRNA:
- FOXA1, GATA3, KRT1, KRT13, KRT14, KRT16, KRT5, KRT6A, KRT6C, PPARG, TFAP2A, TP63, TRIM29 (PMID 32822399)
- PTHLH (PMID 15072578)

The compound results in decreased expression of protein:
- EGFR, FOXA1, GATA3, KRT13, KRT14, KRT16, KRT5, PPARG, TFAP2A, TP63, TRIM29 (PMID 32822399)

The compound results in decreased activity of protein:
- CYP19A1 (PMID 15955695)
- EGFR (PMID 11822173)

The compound analog results in decreased activity of protein:
- EGFR (PMID 11822173)

The compound results in increased expression of mRNA:
- EGFR (PMID 32822399)

The compound affects the expression of mRNA:
- KRT6B (PMID 32822399)

The compound results in increased cleavage of protein:
- PARP1 (PMID 22493441)

The compound results in increased expression of mRNA alternative form:
- RARB (PMID 17608728)

The compound results in increased expression of protein alternative form:
- RARB (PMID 17608728)

Interactions in context:
- the compound inhibits the reaction [Betulinic Acid results in increased phosphorylation of AKT1 protein] (PMID 16077934)
- the compound inhibits the reaction [NTS protein results in increased phosphorylation of and results in increased activity of AKT1 protein] (PMID 15177934)
- the compound inhibits the reaction [Paclitaxel results in increased activity of AKT1 protein] (PMID 16211241)
- the compound inhibits the reaction [Zinc results in increased phosphorylation of AKT1 protein] (PMID 15980035)
- the compound inhibits the reaction [[Clioquinol binds to Copper] which results in increased degradation of APP protein modified form] (PMID 18346929)
- the compound inhibits the reaction [EGF protein results in increased expression of AQP3 protein] (PMID 16848764, 18214481)
- the compound inhibits the reaction [Betulinic Acid results in increased expression of BIRC5] (PMID 16077934)
- the compound inhibits the reaction [Paclitaxel results in increased expression of BIRC5] (PMID 16211241)
- the compound inhibits the reaction [EGF protein results in increased phosphorylation of CBL protein] (PMID 12915106)
- the compound inhibits the reaction [Arsenic Trioxide results in increased expression of CDKN1A mRNA] (PMID 16283431)
- the compound inhibits the reaction [Arsenic Trioxide results in increased expression of CDKN1A protein] (PMID 16283431)
- the compound inhibits the reaction [Particulate Matter results in increased expression of CDKN1A mRNA] (PMID 19329556)
- the compound inhibits the reaction [Particulate Matter results in increased expression of CDKN1A protein] (PMID 19329556)
- the compound inhibits the reaction [Vehicle Emissions results in increased expression of CDKN1A mRNA] (PMID 19329556)
- the compound inhibits the reaction [Vehicle Emissions results in increased expression of CDKN1A protein] (PMID 19329556)
- the compound inhibits the reaction [Lead results in increased expression of CXCL8 mRNA] (PMID 24106166)
- the compound inhibits the reaction [Estradiol results in increased activity of CYP19A1 protein] (PMID 12839940)
- the compound inhibits the reaction [lead nitrate results in decreased expression of DNMT3A mRNA] (PMID 24639330)
- the compound inhibits the reaction [EGF protein affects the localization of PRKCA protein] (PMID 15613483)
- the compound inhibits the reaction [EGF protein results in increased activity of MRAS protein] (PMID 11943669)
- the compound inhibits the reaction [EGF protein results in increased phosphorylation of EGFR protein] (PMID 12915106, 16908449)
- the compound inhibits the reaction [EGF protein results in increased phosphorylation of MAP2K1 protein] (PMID 10564177)
- the compound inhibits the reaction [EGF protein results in increased phosphorylation of MAP2K2 protein] (PMID 10564177)
- the compound inhibits the reaction [1,4-naphthoquinone promotes the reaction [1,2-naphthoquinone results in increased phosphorylation of EGFR protein]] (PMID 33814511)
- the compound inhibits the reaction [9,10-phenanthrenequinone results in increased phosphorylation of EGFR protein] (PMID 32493877)
- the compound inhibits the reaction [Asbestos, Crocidolite results in increased phosphorylation of EGFR protein] (PMID 16908449)
- the compound inhibits the reaction [Betulinic Acid results in increased phosphorylation of EGFR protein] (PMID 16077934)
- the compound inhibits the reaction [[Copper binds to Clioquinol] which results in increased phosphorylation of EGFR protein] (PMID 18346929)
- the compound inhibits the reaction [lead acetate results in increased phosphorylation of EGFR protein] (PMID 19133285)
- the compound inhibits the reaction [NTS protein results in increased phosphorylation of and results in increased activity of EGFR protein] (PMID 15177934)
- the compound inhibits the reaction [Zinc results in increased phosphorylation of EGFR protein] (PMID 12972402, 15980035, 16410015)
- the compound inhibits the reaction [Zinc Sulfate results in increased phosphorylation of EGFR protein] (PMID 16410015)
- the compound results in decreased phosphorylation of and results in decreased activity of EGFR protein (PMID 18346929)
- [the compound results in decreased phosphorylation of and results in decreased activity of EGFR protein] inhibits the reaction [[Copper binds to Clioquinol] which results in increased phosphorylation of MAPK1 protein] (PMID 18346929)
- [the compound results in decreased phosphorylation of and results in decreased activity of EGFR protein] inhibits the reaction [[Copper binds to Clioquinol] which results in increased phosphorylation of MAPK3 protein] (PMID 18346929)
- [Troglitazone co-treated with the compound] results in decreased expression of EGFR protein (PMID 32822399)
- [Troglitazone co-treated with the compound] results in decreased expression of FOXA1 mRNA (PMID 32822399)
- [Troglitazone co-treated with the compound] results in decreased expression of FOXA1 protein (PMID 32822399)
- the compound inhibits the reaction [lead acetate results in increased expression of GAST mRNA] (PMID 23765435)
- [Troglitazone co-treated with the compound] results in decreased expression of GATA3 mRNA (PMID 32822399)
- [Troglitazone co-treated with the compound] results in increased expression of GATA3 protein (PMID 32822399)
- the compound inhibits the reaction [lead acetate results in increased activity of HRAS protein] (PMID 19133285)
- the compound inhibits the reaction [2,4,5,2',4',5'-hexachlorobiphenyl results in increased expression of ICAM1 protein] (PMID 19632255)
- [Troglitazone co-treated with the compound] results in decreased expression of KRT1 mRNA (PMID 32822399)
- [Troglitazone co-treated with the compound] results in decreased expression of KRT13 mRNA (PMID 32822399)
- [Troglitazone co-treated with the compound] results in decreased expression of KRT13 protein (PMID 32822399)
- [Troglitazone co-treated with the compound] results in decreased expression of KRT14 mRNA (PMID 32822399)
- [Troglitazone co-treated with the compound] results in decreased expression of KRT14 protein (PMID 32822399)
- [Troglitazone co-treated with the compound] affects the expression of KRT16 mRNA (PMID 32822399)
- [Troglitazone co-treated with the compound] affects the expression of KRT16 protein (PMID 32822399)
- [Troglitazone co-treated with the compound] results in decreased expression of KRT5 mRNA (PMID 32822399)
- [Troglitazone co-treated with the compound] results in decreased expression of KRT5 protein (PMID 32822399)
- [the compound co-treated with the compound] affects the expression of KRT6A mRNA (PMID 32822399)
- [Troglitazone co-treated with the compound] affects the expression of KRT6B mRNA (PMID 32822399)
- [Troglitazone co-treated with the compound] results in decreased expression of KRT6C mRNA (PMID 32822399)
- the compound inhibits the reaction [Copper Sulfate results in increased phosphorylation of MAP2K1 protein] (PMID 10564177)
- the compound inhibits the reaction [sodium arsenite results in increased phosphorylation of MAP2K1 protein] (PMID 10564177)
- the compound inhibits the reaction [vanadyl sulfate results in increased phosphorylation of MAP2K1 protein] (PMID 10564177)
- the compound inhibits the reaction [Zinc Sulfate results in increased phosphorylation of MAP2K1 protein] (PMID 10564177)
- the compound inhibits the reaction [Copper Sulfate results in increased phosphorylation of MAP2K2 protein] (PMID 10564177)
- the compound inhibits the reaction [sodium arsenite results in increased phosphorylation of MAP2K2 protein] (PMID 10564177)
- the compound inhibits the reaction [vanadyl sulfate results in increased phosphorylation of MAP2K2 protein] (PMID 10564177)
- the compound inhibits the reaction [Zinc Sulfate results in increased phosphorylation of MAP2K2 protein] (PMID 10564177)
- the compound inhibits the reaction [[1,2-naphthoquinone co-treated with 1,4-naphthoquinone] results in increased phosphorylation of MAPK1 protein] (PMID 33814511)
- the compound inhibits the reaction [1,2-naphthoquinone results in increased phosphorylation of MAPK1 protein] (PMID 24067727)
- the compound inhibits the reaction [9,10-phenanthrenequinone results in increased phosphorylation of MAPK1 protein] (PMID 32493877)
- the compound inhibits the reaction [Arsenic Trioxide results in increased phosphorylation of MAPK1 protein] (PMID 16283431)
- the compound inhibits the reaction [Asbestos, Crocidolite results in increased phosphorylation of MAPK1 protein] (PMID 16908449)
- the compound inhibits the reaction [Betulinic Acid results in increased phosphorylation of MAPK1 protein] (PMID 16077934)
- the compound inhibits the reaction [[Clioquinol binds to Copper] which results in increased phosphorylation of MAPK1 protein] (PMID 18346929)
- the compound inhibits the reaction [lead acetate results in increased phosphorylation of MAPK1 protein] (PMID 19133285, 23765435)
- the compound inhibits the reaction [lead nitrate results in increased phosphorylation of MAPK1 protein] (PMID 20850495)
- the compound inhibits the reaction [Lead results in increased phosphorylation of MAPK1 protein] (PMID 24106166)
- the compound inhibits the reaction [NTS protein results in increased phosphorylation of and results in increased activity of MAPK1 protein] (PMID 15177934)
- the compound inhibits the reaction [Paclitaxel results in increased activity of MAPK1 protein] (PMID 16211241)
- the compound inhibits the reaction [Zinc results in increased phosphorylation of MAPK1 protein] (PMID 12915106)
- the compound inhibits the reaction [[1,2-naphthoquinone co-treated with 1,4-naphthoquinone] results in increased phosphorylation of MAPK3 protein] (PMID 33814511)
- the compound inhibits the reaction [1,2-naphthoquinone results in increased phosphorylation of MAPK3 protein] (PMID 24067727)
- the compound inhibits the reaction [9,10-phenanthrenequinone results in increased phosphorylation of MAPK3 protein] (PMID 32493877)
- the compound inhibits the reaction [Arsenic Trioxide results in increased phosphorylation of MAPK3 protein] (PMID 16283431)
- the compound inhibits the reaction [Asbestos, Crocidolite results in increased phosphorylation of MAPK3 protein] (PMID 16908449)
- the compound inhibits the reaction [Betulinic Acid results in increased phosphorylation of MAPK3 protein] (PMID 16077934)
- the compound inhibits the reaction [[Clioquinol binds to Copper] which results in increased phosphorylation of MAPK3 protein] (PMID 18346929)
- the compound inhibits the reaction [lead acetate results in increased phosphorylation of MAPK3 protein] (PMID 19133285, 23765435)
- the compound inhibits the reaction [lead nitrate results in increased phosphorylation of MAPK3 protein] (PMID 20850495)
- the compound inhibits the reaction [Lead results in increased phosphorylation of MAPK3 protein] (PMID 24106166)
- the compound inhibits the reaction [NTS protein results in increased phosphorylation of and results in increased activity of MAPK3 protein] (PMID 15177934)
- the compound inhibits the reaction [Paclitaxel results in increased activity of MAPK3 protein] (PMID 16211241)
- the compound inhibits the reaction [Zinc results in increased phosphorylation of MAPK3 protein] (PMID 12915106)
- the compound inhibits the reaction [nickel chloride results in increased expression of MIR21 mRNA] (PMID 26026961)
- the compound inhibits the reaction [sodium arsenite results in increased activity of MRAS protein] (PMID 11943669)
- the compound inhibits the reaction [vanadyl sulfate results in increased activity of MRAS protein] (PMID 11943669)
- the compound inhibits the reaction [Zinc Sulfate results in increased activity of MRAS protein] (PMID 11943669)
- the compound results in decreased activity of [RELA protein binds to NFKB1 protein] (PMID 22242139)
- the compound inhibits the reaction [vanadyl sulfate results in increased degradation of NFKBIA protein] (PMID 11943669)
- the compound inhibits the reaction [lead nitrate results in increased expression of PLA2G4A mRNA] (PMID 20850495)
- the compound inhibits the reaction [[lead nitrate results in increased expression of PLA2G4A mRNA] which results in increased secretion of Dinoprostone] (PMID 20850495)
- [Troglitazone co-treated with the compound] results in increased expression of PPARG mRNA (PMID 32822399)
- the compound inhibits the reaction [lead acetate results in increased activity of PRKCA protein] (PMID 19133285)
- the compound inhibits the reaction [lead nitrate results in increased expression of PTGS2 mRNA] (PMID 20850495, 24639330)
- the compound inhibits the reaction [[lead nitrate results in increased expression of PTGS2 mRNA] which results in increased secretion of Dinoprostone] (PMID 20850495)
- the compound inhibits the reaction [lead nitrate results in increased expression of PTGS2 protein] (PMID 24639330)
- the compound inhibits the reaction [Plant Extracts results in increased expression of PTGS2 mRNA] (PMID 25051199)
- the compound inhibits the reaction [Sodium Fluoride results in increased expression of PTGS2 protein] (PMID 19376214)
- the compound inhibits the reaction [Zinc results in increased expression of PTGS2 protein] (PMID 15980035)
- the compound inhibits the reaction [lead acetate results in increased phosphorylation of RAF1 protein] (PMID 19133285)
- the compound inhibits the reaction [lead nitrate results in increased expression of RB1 mRNA] (PMID 24639330)
- the compound inhibits the reaction [lead nitrate results in increased expression of RB1 protein] (PMID 24639330)
- the compound inhibits the reaction [nickel chloride results in decreased expression of RECK protein] (PMID 26026961)
- the compound inhibits the reaction [nickel chloride results in decreased expression of SPRY2 protein] (PMID 26026961)
- the compound inhibits the reaction [lead acetate results in increased phosphorylation of SRC protein] (PMID 19133285)
- the compound inhibits the reaction [Particulate Matter results in increased phosphorylation of STAT3 protein] (PMID 17028263)
- the compound inhibits the reaction [Vehicle Emissions results in increased phosphorylation of STAT3 protein] (PMID 17028263)
- [Troglitazone co-treated with the compound] affects the expression of TFAP2A mRNA (PMID 32822399)
- [Troglitazone co-treated with the compound] results in decreased expression of TFAP2A protein (PMID 32822399)
- the compound inhibits the reaction [Arsenic Trioxide results in increased expression of TGIF1 mRNA] (PMID 21649584, 25791921)
- the compound inhibits the reaction [Arsenic Trioxide results in increased expression of TGIF1 protein] (PMID 21649584)
- the compound inhibits the reaction [Tetrachlorodibenzodioxin results in increased expression of TNF mRNA] (PMID 17934341)
- the compound inhibits the reaction [Tetrachlorodibenzodioxin results in increased secretion of TNF protein] (PMID 17934341)
- [Troglitazone co-treated with the compound] results in decreased expression of TP63 mRNA (PMID 32822399)
- [Troglitazone co-treated with the compound] results in decreased expression of TP63 protein (PMID 32822399)
- [Troglitazone co-treated with the compound] affects the expression of TRIM29 mRNA (PMID 32822399)
- [Troglitazone co-treated with the compound] results in decreased expression of TRIM29 protein (PMID 32822399)
- the compound inhibits the reaction [2,4,5,2',4',5'-hexachlorobiphenyl results in increased expression of VCAM1 protein] (PMID 19632255)

Effects on cell and tissue processes:
- the compound inhibits the reaction [Tetrachlorodibenzodioxin results in increased cell population proliferation], in Epidermis, Keratinocytes (PMID 27117977)
- the compound results in decreased cell population proliferation, in Epidermis, Keratinocytes (PMID 27117977)
- [the compound co-treated with Troglitazone] results in decreased cellular metabolic process, in Urothelium, Cell Line, Transformed (PMID 32822399)
- the compound inhibits the reaction [9,10-phenanthrenequinone affects cellular metabolic process], in Skin, Cell Line, Tumor (PMID 32493877)
- the compound results in decreased cellular metabolic process, in Urothelium, Cell Line, Transformed (PMID 32822399)
- the compound inhibits the reaction [Plant Extracts results in increased positive regulation of prostaglandin biosynthetic process], in Gingiva, Keratinocytes, Cells, Cultured (PMID 25051199)
- the compound inhibits the reaction [methylmercuric chloride results in increased regulation of MAPK cascade], in Brain, Microvessels, Endothelial Cells, Cells, Cultured (PMID 28958600)

Compound: 4-((3-bromophenyl)amino)-6,7-dimethoxyquinazoline (MeSH C088860)
